iEcSMS35_1347: Alternate Carbon source
Organism: Escherichia coli SMS-3-5
3 reactions and 5 genes.

- N Acetyl D galactosamine 6 phosphate + H2O -> D Galactosamine 6 phosphate + Ammonium in the cytosol. D Galactosamine 6 phosphate isomerase, encoded by EcSMS35_3440. MetaNetX MNXR95236.
- D Galactosamine 6 phosphate + H2O -> Ammonium + D-Tagatose 6-phosphate in the cytosol. N Acetyl D Galactosamine 6 phosphate isomerase (EC 5.3.1.-), encoded by EcSMS35_3440. Rhea 47683, 47681; KEGG R08365; MetaNetX MNXR99931.
- D Galactosamine [periplasm] + Phosphoenolpyruvate [cytosol] -> D Galactosamine 6 phosphate [cytosol] + Pyruvate [cytosol]. D Galactosamine transport via PEPPyr  periplasm, encoded by agaF [EcSMS35_3433] and agaB [EcSMS35_3437] and agaC [EcSMS35_3438] and agaD [EcSMS35_3439]. MetaNetX MNXR99932.